Regulon: MalR regulon
Species: Streptococcus gallolyticus UCN34
Database: RegPrecise 3
Biological process: Maltose utilization; Maltodextrin utilization
Effector: Maltose
Regulator family: LacI
Regulator locus tag: GALLO_0148, GALLO_1398
Regulog: MalR - Streptococcaceae
Regulator type: Transcription factor
Regulation mode: repressor
Size: 11 genes in 7 operons
Method: comparative genomics reconstruction; positions are relative to the first gene's start codon

Regulated operons:
Operon ptsG-rgfB
  Site: CAACGCAAACGTTTGCGTAA at -132 (score 6.3)
  ptsG (GALLO_0149): PTS system glucose-specific EIICBA component (EC 2.7.1.69)
  rgfB (GALLO_0150): Exodeoxyribonuclease III (EC 3.1.11.2)
Operon dexB
  Site: TAACGCAAACGCTTGCGCAA at -72 (score 6)
  dexB (GALLO_0196): Glucan 1,6-alpha-glucosidase (EC 3.2.1.70)
Operon amyA2
  Site: TTACGCAAACGCTTGCGTTA at -74 (score 6.2)
  amyA2 (GALLO_1043): Cytoplasmic alpha-amylase (EC 3.2.1.1)
Operon malR
  Sites: TTATGCAACCGTTTGCAGGA at -270 (score 5.6); AAAAGCAAACAATTGCAGAA at -123 (score 5.2)
  malR (GALLO_1398): Maltose utilization transcriptional regulator MalR, LacI family
Operon pulA
  Site: TTACGAAAACGCTTGCGTAA at -85 (score 6)
  pulA (GALLO_1462): Pullulanase (EC 3.2.1.41)
Operon malM-malP
  Site: TTACGCAAACGGTTGCGCTA at -60 (score 6.1)
  malM (GALLO_1397): 4-alpha-glucanotransferase (amylomaltase) (EC 2.4.1.25)
  malP (GALLO_1396): Maltodextrin phosphorylase (EC 2.4.1.1)
Operon malE-malF-malG
  Site: TCCTGCAAACGGTTGCATAA at -68 (score 5.9)
  malE (GALLO_1399): Maltose/maltodextrin ABC transporter, substrate-binding protein
  malF (GALLO_1400): Maltose/maltodextrin ABC transporter, permease protein 1
  malG (GALLO_1401): Maltose/maltodextrin ABC transporter, permease protein 2
